Reaction: ubiquinones (CHEBI:16389) + D-glucopyranose (CHEBI:4167) => ubiquinol (CHEBI:17976) + D-glucono-1,5-lactone (CHEBI:16217)

Catalytic residues:
- Arg252 (Arg228 in PDB 1c9u chain A, CATH 2.120.10.30): electrostatic stabiliser, hydrogen bond donor
- Ala293 (Ala269 in PDB 1c9u chain A, CATH 2.120.10.30), main-C: metal ligand
- Tyr295 (Tyr271 in PDB 1c9u chain A, CATH 2.120.10.30), main-C: metal ligand
- Asp297 (Asp273 in PDB 1c9u chain A, CATH 2.120.10.30): metal ligand
- His168 (His144 in PDB 1c9u chain A, CATH 2.120.10.30): hydrogen bond acceptor, hydrogen bond donor, proton acceptor, proton donor
- Asp187 (Asp163 in PDB 1c9u chain A, CATH 2.120.10.30): activator, electrostatic stabiliser, hydrogen bond acceptor
- Glu333 (Glu309 in PDB 1c9u chain A, CATH 2.120.10.30): metal ligand

Mechanism proposal 1 (rating 3 of 3): Crystallographic evidence [PMID:10508152] strongly supports the direct hydride transfer from the glucose to the C5 of the PQQ cofactor. Followed by re-oxidation of the PQQ cofactor by ubiquinone.
Step 1. His144 deprotonates the C1-OH of glucose, initiating the elimination of a hydride, which is added to the C5 of the PQQ cofactor.
Step 2. The C5-oxyanion deprotonated His144.
Step 3. His144 deprotonates the C5 carbon of PQQ, forming the C4-oxyanion.
Step 4. The C4-oxyanion deprotonates His144.
Step 5. The quinone re-oxidises PQQ, the exact mechanism is unclear. The PQQ cofactor can be re-oxidised in a single two-electron transfer step. Alternatively, re-oxidation can be achieved in two separate one-electron transfer steps via the free radical semiquinone form.
Chemical components: bimolecular nucleophilic addition, native state of cofactor regenerated, overall reactant used, intermediate terminated, overall product formed, native state of enzyme regenerated, hydride transfer, aromatic bimolecular nucleophilic addition, rate-determining step, native state of cofactor is not regenerated, assisted keto-enol tautomerisation, cofactor used, bimolecular elimination, intermediate formation, proton transfer
References: (PMID:12686124); (PMID:10508152); (PMID:10924133); (PMID:9753475); (PMID:17149777); (PMID:11149955); (PMID:12116408); (PMID:15273299)

Mechanism proposal 2 (rating 2 of 3): Alternative mechanism in which a direct hydride transfer from the glucose to the C4 of the PQQ cofactor occurs. Followed by re-oxidation of the PQQ cofactor by ubiquinone.
Step 1. His144 deprotonates the C1-OH of glucose, initiating the elimination of a hydride, which is added to the C4 of the PQQ cofactor.
Step 2. The C4-oxyanion abstracts a proton form His144.
Step 3. His144 deprotonates the C4 carbon of PQQ, forming the C5-oxyanion.
Step 4. The C5-oxyanion deprotonated His144.
Step 5. The quinone re-oxidises PQQ, the exact mechanism is unclear. The PQQ cofactor can be re-oxidised in a single two-electron transfer step. Alternatively, re-oxidation can be achieved in two separate one-electron transfer steps via the free radical semiquinone form.
Chemical components: bimolecular nucleophilic addition, native state of cofactor regenerated, overall reactant used, intermediate terminated, overall product formed, native state of enzyme regenerated, hydride transfer, aromatic bimolecular nucleophilic addition, native state of cofactor is not regenerated, assisted keto-enol tautomerisation, cofactor used, bimolecular elimination, intermediate formation, proton transfer
References: (PMID:9342331); (PMID:10508152)

Mechanism proposal 3 (rating 1 of 3): The addition-elimination reaction comprises general base catalysed proton abstraction, followed by the formation of a covalent PQQ-substrate adduct, and oxidative elimination of the product. Followed by re-oxidation of the PQQ cofactor by ubiquinone.
Step 1. His144 deprotonates the C1-OH of glucose, initiating the addition reaction of the glucose substrate to the the C5 of the PQQ cofactor.
Step 2. The C5-oxyanion abstracts a proton form His144.
Step 3. The PQQ abstracts a proton from the covalently bound adduct, eliminating it as the aldehyde product.
Step 4. The quinone re-oxidises PQQ, the exact mechanism is unclear. The PQQ cofactor can be re-oxidised in a single two-electron transfer step. Alternatively, re-oxidation can be achieved in two separate one-electron transfer steps via the free radical semiquinone form.
Chemical components: bimolecular nucleophilic addition, native state of cofactor regenerated, overall reactant used, intermediate terminated, overall product formed, native state of enzyme regenerated, hydride transfer, aromatic bimolecular nucleophilic addition, native state of cofactor is not regenerated, cofactor used, bimolecular elimination, intermediate formation, proton transfer, intramolecular elimination
References: (PMID:10508152); (PMID:2550226); (PMID:10933491); doi:10.1021/ja963366d; (PMID:9572874); (PMID:9753475); (PMID:17149777)

The enzyme is quinoprotein glucose dehydrogenase (EC 1.1.5.2), M-CSA entry 104. Reference protein: gdhB (P13650) of Acinetobacter calcoaceticus.
The soluble quinoprotein glucose dehydrogenase (s-GDH, EC 1.1.99.17) from Acinetobacter calcoaceticus is a classical quinoprotein which requires the cofactor pyrroloquinoline quinone (PQQ) to oxidise glucose to gluconolactone with the concomitant reduction of ubiquinone. The reaction mechanism of PQQ-dependent enzymes has remained controversial due to the absence of comprehensive structural data. Three alternative proposals have been suggested: the addition-elimination reaction in which the glucose becomes covalently attached to the PQQ, the hydride transfer to the C5 of the PQQ, and the hydride transfer to the C4 of the PQQ [PMID:10508152, PMID:12686124].
